MNXR166318: nucleoside-phosphate kinase

Reaction: ATP + a ribonucleoside 5'-phosphate = ADP + a ribonucleoside 5'-diphosphate
Not balanced or not checked.
EC numbers: 2.7.4.4 (nucleoside-phosphate kinase)

The same reaction in each source database:
- Rhea 24036: a ribonucleoside 5'-phosphate + ATP = a ribonucleoside 5'-diphosphate + ADP
